B4GALT1 deficiency
KEGG variant 2683v1, Homo sapiens
Type: Loss of function
Gene: B4GALT1  beta-1,4-galactosyltransferase 1 isoform 1

## Variations
- mutations; OmimVar: 137060

## Networks
- N-Glycan biosynthesis (nt06015)

## Diseases
- Congenital disorders of glycosylation type II (H00119)

## References
- Hansske B et al. Deficiency of UDP-galactose:N-acetylglucosamine beta-1,4-galactosyltransferase I causes the congenital disorder of glycosylation type IId. J Clin Invest 109:725-33 (2002) PMID:11901181
